ELK1-SRF-ELK4 complex

Organism: Homo sapiens

Subunits
ETS domain-containing protein Elk-1 (ELK1, UniProt P19419). Transcription factor that binds to purine-rich DNA sequences. Forms a ternary complex with SRF and the ETS and SRF motifs of the serum response element (SRE) on the promoter region of immediate early genes such as FOS and IER2. Induces target gene transcription upon JNK-signaling pathway stimulation (By similarity).
ETS domain-containing protein Elk-4 (ELK4, UniProt P28324). Involved in both transcriptional activation and repression. Interaction with SIRT7 leads to recruitment and stabilization of SIRT7 at promoters, followed by deacetylation of histone H3 at 'Lys-18' (H3K18Ac) and subsequent transcription repression. Forms a ternary complex with the serum response factor (SRF). Requires DNA-bound SRF for ternary complex formation and makes extensive DNA contacts to the 5'side of SRF, but does not bind DNA autonomously.
Serum response factor (SRF, UniProt P11831). SRF is a transcription factor that binds to the serum response element (SRE), a short sequence of dyad symmetry located 300 bp to the 5' of the site of transcription initiation of some genes (such as FOS). Required for cardiac differentiation and maturation.